GTPase KRas (KRAS, UniProt P01116)

Organism: Homo sapiens

Function
Ras proteins bind GDP/GTP and possess intrinsic GTPase activity

Reactions it takes part in
Son of sevenless homolog 1 => GTPase NRas + GTPase KRas + GTPase HRas
GTPase NRas + GTPase HRas + GTPase KRas => RAF proto-oncogene serine/threonine-protein kinase

Regulation
GTPase KRas activates (+) PI3K complex
GTPase KRas activates (+) Serine/threonine-protein kinase B-raf